EC 2.1.1.225: tRNA:m4X modification enzyme (BRENDA)
Reaction: S-adenosyl-L-methionine + adenosine4 in tRNAHis = S-adenosyl-L-homocysteine + 2'-O-methyladenosine4 in tRNAHis
Class: Transferases > Transferring one-carbon groups > Methyltransferases
Synonyms: TRM13, Trm13p, tRNA:Xm4 modification enzyme
MetaCyc pathways: tRNA methylation (yeast)

Tkaczuk, K.L. Trm13p, the tRNA:Xm4 modification enzyme from Saccharomyces cerevisiae is a member of the Rossmann-fold MTase superfamily: prediction of structure and active site (2010), J. Mol. Model., 16, 599-606.
Organisms: Saccharomyces cerevisiae
Protein: TRM13 (Q12383)
Substrates and products: Trm13p belongs to the RFM superfamily of MTases despite the absence of a significant sequence similarity to previously characterized members of this superfamily. The model reveals residues potentially responsible for cofactor binding, tRNA binding, and catalysis of the 2'-O-methylation reaction. The model suggests a presence of one to three disulfide bonds and/or metal ion binding site next to the substrate binding pocket
Names used: Trm13p; tRNA:Xm4 modification enzyme

Wilkinson, M.L.; Crary, S.M.; Jackman. J.E.; Grayhack, E.J.; Phizicky, E.M. The 2'-O-methyltransferase responsible for modification of yeast tRNA at position 4 (2007), RNA, 13, 404-413.
Organisms: Saccharomyces cerevisiae
Protein: TRM13 (Q12383)
Reaction and mechanism: S-adenosyl-L-methionine + adenosine4 in tRNAHis = S-adenosyl-L-homocysteine + 2'-O-methyladenosine4 in tRNAHis ((3)); S-adenosyl-L-methionine + cytidine4 in tRNAGly(GCC) = S-adenosyl-L-homocysteine + 2'-O-methylcytidine4 in tRNAGly(GCC) ((2)); S-adenosyl-L-methionine + cytidine4 in tRNAPro = S-adenosyl-L-homocysteine + 2'-O-methylcytidine4 in tRNAPro ((1))
Natural substrates and products: S-adenosyl-L-methionine + adenosine4 in tRNAHis -> S-adenosyl-L-homocysteine + 2'-O-methyladenosine4 in tRNAHis (the enzyme is necessary and sufficient for 2'-O-methylation at position 4 of yeast tRNA. 2'-O-methylation in the acceptor stem of tRNA); S-adenosyl-L-methionine + cytidine4 in tRNAGly(GCC) -> S-adenosyl-L-homocysteine + 2'-O-methylcytidine4 in tRNAGly(GCC) (the enzyme is necessary and sufficient for 2'-O-methylation at position 4 of yeast tRNA. 2'-O-methylation in the acceptor stem of tRNA); S-adenosyl-L-methionine + cytidine4 in tRNAPro -> S-adenosyl-L-homocysteine + 2'-O-methylcytidine4 in tRNAPro (the enzyme is necessary and sufficient for 2'-O-methylation at position 4 of yeast tRNA. 2'-O-methylation in the acceptor stem of tRNA)
Substrates and products: S-adenosyl-L-methionine + adenosine4 in tRNAHis -> S-adenosyl-L-homocysteine + 2'-O-methyladenosine4 in tRNAHis; S-adenosyl-L-methionine + cytidine4 in tRNAGly(GCC) -> S-adenosyl-L-homocysteine + 2'-O-methylcytidine4 in tRNAGly(GCC); S-adenosyl-L-methionine + cytidine4 in tRNAPro -> S-adenosyl-L-homocysteine + 2'-O-methylcytidine4 in tRNAPro
KM: 0.00001 mM for adenosine4 in tRNAHis (pH 8.0, 30°C)
kcat: 0.004 s-1 for adenosine4 in tRNAHis (pH 8.0, 30°C)
kcat/KM: 400 mM-1 s-1 for adenosine4 in tRNAHis (pH 8.0, 30°C)
Function: malfunction (trm13-DELTA strains do not have an obvious growth defect)
pH optimum: 8 (assay at)
Temperature optimum: 30 °C (assay at)
Cloning: expression in Escherichia coli
Names used: TRM13